Organism: Homo sapiens

Complexes listed under this subunit:
1. [this subunit] x2 [PDB; PDB:4w80, PDB:4w7y, PDB:4w7z]

Subunit: BCAP29